hal (ZFIN:ZDB-GENE-070410-5)
GO-CAM causal activity model. Organism: Danio rerio.

Annotated activities:
- hal acts causally upstream of or within hematopoietic stem cell differentiation [mutant phenotype: PMID 27797851]